MNXR96015: R group artificial flux

Reaction: 2 (15Z)-tetracosenoyl-CoA [side 1] + 2 FADH2 [side 2] = 2 FAD [side 2] + 3 R group 4 Coenzyme A homo sapiens [side 1]
Not balanced or not checked. Transport between compartments.

The same reaction in each source database:
- BiGG ARTFR45 (R group artificial flux): Flavin adenine dinucleotide oxidized [mitochondrion] + 1.5 R group 4 Coenzyme A homo sapiens [cytosol] = Flavin adenine dinucleotide reduced [mitochondrion] + Nervonyl coenzyme A [cytosol]
